Ortholog: adrenergic receptor alpha-1B
KEGG ortholog K04136
Symbol: ADRA1B

## Pathways
Calcium signaling pathway (map04020)
cGMP-PKG signaling pathway (map04022)
Neuroactive ligand-receptor interaction (map04080)
Hormone signaling (map04081)
Neuroactive ligand signaling (map04082)
Adrenergic signaling in cardiomyocytes (map04261)
Vascular smooth muscle contraction (map04270)
map04900 (map04900)
Salivary secretion (map04970)

## Functional classification
KEGG Orthology (KO) > Brite Hierarchies > Protein families: signaling and cellular processes > G protein-coupled receptors
G protein-coupled receptors > Rhodopsin family > Biogenic amine > Adrenaline

## Genes in model organisms
Homo sapiens (human): ADRA1B
Mus musculus (house mouse): Adra1b
Rattus norvegicus (rat): Adra1b
Danio rerio (zebrafish): adra1ba, adra1bb

## Cross-references
GO: 0004937

## References
Schwinn DA et al. Cloning and pharmacological characterization of human alpha-1 adrenergic receptors: sequence corrections and direct comparison with other species homologues. J Pharmacol Exp Ther 272:134-42 (1995) PMID:7815325
